Reaction: Phosphate + NADP+ + L-Glutamate 5-semialdehyde <-> H+ + NADPH + L-Glutamyl 5-phosphate (SABIO-RK)
Pathways: Arginine and proline metabolism; Biosynthesis of amino acids; Biosynthesis of secondary metabolites; Carbapenem biosynthesis; Metabolic pathways
KEGG Reaction: R03313
MetaNetX Reaction: MNXR99896
Rhea Reaction: 19542
MetaCyc Reaction: GLUTSEMIALDEHYDROG-RXN

Pseudomonas aeruginosa: glutamate-5-semialdehyde dehydrogenase (EC 1.2.1.41).
  NADP+ + L-Glutamate 5-semialdehyde + Phosphate => L-Glutamyl 5-phosphate + NADPH + H+; rate law Michaelis-Menten; pH 6.5, 30 °C; concentration(unknown compound) 0.6 to 1.2 mg/ml, concentration(NADP+) 0.0002 to 0.001 M, concentration(Phosphate) 0.05 M, Km(NADP+) 0.00031 M, concentration(L-Glutamate 5-semialdehyde) 0.001 to 0.008 M
  NADP+ + Phosphate + L-Glutamate 5-semialdehyde => H+ + NADPH + L-Glutamyl 5-phosphate; rate law Michaelis-Menten; pH 6.5, 30 °C; concentration(Phosphate) 0.05 M, concentration(L-Glutamate 5-semialdehyde) 0.001 to 0.008 M, concentration(unknown compound) 0.6 to 1.2 mg/ml, Km(L-Glutamate 5-semialdehyde) 0.004 M, concentration(NADP+) 0.001 M
  Phosphate + NADP+ + L-Glutamate 5-semialdehyde => NADPH + H+ + L-Glutamyl 5-phosphate; rate law Michaelis-Menten; pH 6.5, 30 °C; concentration(L-Glutamate 5-semialdehyde) 0.001 to 0.008 M, Km(Phosphate) 0.028 M, concentration(Phosphate) 0 to 0.05 M, concentration(unknown compound) 0.6 to 1.2 mg/ml, concentration(NADP+) 0.001 M
  NADP+ + Phosphate + L-Glutamate 5-semialdehyde => NADPH + L-Glutamyl 5-phosphate + H+; rate law Competitive inhibition; pH 6.5, 30 °C; Ki(3-(Phosphonoacetylamido)-L-alanine) 0.007 M, concentration(NADP+) 0.001 M, concentration(3-(Phosphonoacetylamido)-L-alanine) 0 to 0.006 M, concentration(Phosphate) 0.05 M, concentration(L-Glutamate 5-semialdehyde) 0.001 to 0.008 M